TFF1 (trefoil factor 1)
Signalling relations curated in SPIKE. Organism: Homo sapiens.

- Upstream: ESR1 activates (+) TFF1 by transcription regulation [Brown 1984, PMID 6593703]
- Upstream: FOXA2 regulates (effect not stated) TFF1 by transcription regulation [Beck 1999, PMID 10073575]
- Interacts with: UBQLN1 (IP) [PMID 16189514, 16713569]; UBQLN4 (IP) [PMID 16713569]